EC 3.5.4.10: IMP cyclohydrolase (part 2 of 2)

Reaction catalysed:
- IMP + H2O = 5-formamido-1-(5-phospho-D-ribosyl)imidazole-4-carboxamide
Other names: IMP synthetase; inosinicase
Class: Hydrolases (EC 3.-.-.-) > Acting on carbon-nitrogen bonds, other than peptide bonds (EC 3.5.-.-) > In cyclic amidines (EC 3.5.4.-)
Rhea reactions: IMP + H2O = 5-formamido-1-(5-phospho-D-ribosyl)imidazole-4-carboxamide (RHEA:18445)
Pathways recorded on its proteins:
- Purine metabolism; IMP biosynthesis via de novo pathway; IMP from 5-formamido-1-(5-phospho-D-ribosyl)imidazole-4-carboxamide (492)
- Purine metabolism; IMP biosynthesis via de novo pathway; 5-formamido-1-(5-phospho-D-ribosyl)imidazole-4-carboxamide from 5-amino-1-(5-phospho-D-ribosyl)imidazole-4-carboxamide (10-formyl THF route) (472)

- Listeria welshimeri serovar 6b (strain ATCC 35897 / DSM 20650 / CCUG 15529 / CIP 8149 / NCTC 11857 / SLCC 5334 / V8): purH (A0AJL9)
- Lysinibacillus sphaericus (strain C3-41): purH (B1HTV8)
- Macrococcoides caseolyticum (strain JCSC5402) (Macrococcus caseolyticus): purH (B9EAZ2)
- Magnetococcus marinus (strain ATCC BAA-1437 / JCM 17883 / MC-1): purH (A0LDB0)
- Mesorhizobium japonicum (strain LMG 29417 / CECT 9101 / MAFF 303099) (Mesorhizobium loti (strain MAFF 303099)): purH (Q98ES7)
- Methanobrevibacter smithii (strain ATCC 35061 / DSM 861 / OCM 144 / PS): purO (A5ULV3)
- Methanocaldococcus jannaschii (strain ATCC 43067 / DSM 2661 / JAL-1 / JCM 10045 / NBRC 100440) (Methanococcus jannaschii): purO (Q58043)
- Methanocella arvoryzae (strain DSM 22066 / NBRC 105507 / MRE50): purO (Q0W6S4)
- Methanococcus aeolicus (strain ATCC BAA-1280 / DSM 17508 / OCM 812 / Nankai-3): purO (A6UV34)
- Methanococcus maripaludis (strain C5 / ATCC BAA-1333): purO (A4FWM4)
- Methanococcus maripaludis (strain C6 / ATCC BAA-1332): purO (A9AA03)
- Methanococcus maripaludis (strain C7 / ATCC BAA-1331): purO (A6VGP7)
- Methanococcus maripaludis (strain DSM 14266 / JCM 13030 / NBRC 101832 / S2 / LL): purO (Q6LXN9)
- Methanococcus vannielii (strain ATCC 35089 / DSM 1224 / JCM 13029 / OCM 148 / SB): purO (A6UPV4)
- Methanopyrus kandleri (strain AV19 / DSM 6324 / JCM 9639 / NBRC 100938): purO (Q8TZ52)
- Methanosphaera stadtmanae (strain ATCC 43021 / DSM 3091 / JCM 11832 / MCB-3): purO (Q2NEI3)
- Methanothermobacter thermautotrophicus (strain ATCC 29096 / DSM 1053 / JCM 10044 / NBRC 100330 / Delta H) (Methanobacterium thermoautotrophicum): purO (O27099)
- Methanothrix thermoacetophila (strain DSM 6194 / JCM 14653 / NBRC 101360 / PT) (Methanosaeta thermophila): purO (A0B9N7)
- Methylobacillus flagellatus (strain ATCC 51484 / DSM 6875 / VKM B-1610 / KT): purH (Q1H4G7)
- Microcystis aeruginosa (strain NIES-843 / IAM M-2473): purH (B0JL55)
- Moorella thermoacetica (strain ATCC 39073 / JCM 9320): purH (Q2RGU9)
- Mus musculus (Mouse): Atic (Q9CWJ9)
- Mycobacterium bovis (strain ATCC BAA-935 / AF2122/97): purH (P67542)
- Mycobacterium bovis (strain BCG / Pasteur 1173P2): purH (A1KH91)
- Mycobacterium bovis (strain BCG / Tokyo 172 / ATCC 35737 / TMC 1019): purH (C1ALU3)
- Mycobacterium leprae (strain Br4923): purH (B8ZU05)
- Mycobacterium leprae (strain TN): purH (Q9Z5H5)
- Mycobacterium marinum (strain ATCC BAA-535 / M): purH (B2HEC3)
- Mycobacterium sp. (strain JLS): purH (A3Q5N7)
- Mycobacterium sp. (strain KMS): purH (A1UL88)
- Mycobacterium sp. (strain MCS): purH (Q1B3W0)
- Mycobacterium tuberculosis (strain ATCC 25177 / H37Ra): purH (A5U0Z7)
- Mycobacterium tuberculosis (strain ATCC 25618 / H37Rv): purH (P9WHM7)
- Mycobacterium tuberculosis (strain CDC 1551 / Oshkosh): purH (P9WHM6)
- Mycobacterium ulcerans (strain Agy99): purH (A0PWC5)
- Mycolicibacterium paratuberculosis (strain ATCC BAA-968 / K-10) (Mycobacterium paratuberculosis): purH (Q9RAJ5)
- Myxococcus xanthus (strain DK1622): purH (Q1D898)
- Natranaerobius thermophilus (strain ATCC BAA-1301 / DSM 18059 / JW/NM-WN-LF): purH (B2A5W1)
- Natronomonas pharaonis (strain ATCC 35678 / DSM 2160 / CIP 103997 / JCM 8858 / NBRC 14720 / NCIMB 2260 / Gabara) (Halobacterium pharaonis): purO (Q3ITS6)
- Neisseria gonorrhoeae (strain ATCC 700825 / FA 1090): purH (Q5F6T1)
- Neisseria gonorrhoeae (strain NCCP11945): purH (B4RP71)
- Neisseria meningitidis serogroup A / serotype 4A (strain DSM 15465 / Z2491): purH (Q9JUQ8)
- Neisseria meningitidis serogroup B (strain ATCC BAA-335 / MC58): purH (Q9JZM7)
- Neisseria meningitidis serogroup C (strain 053442): purH (A9M4I2)
- Neisseria meningitidis serogroup C / serotype 2a (strain ATCC 700532 / DSM 15464 / FAM18): purH (A1KTP9)
- Nitrosococcus oceani (strain ATCC 19707 / BCRC 17464 / JCM 30415 / NCIMB 11848 / C-107): purH (Q3JC90)
- Nocardioides sp. (strain ATCC BAA-499 / JS614): purH (A1SMP8)
- Nostoc punctiforme (strain ATCC 29133 / PCC 73102): purH (B2IX54)
- Nostoc sp. (strain PCC 7120 / SAG 25.82 / UTEX 2576): purH (Q8YSJ2)
- Oceanobacillus iheyensis (strain DSM 14371 / CIP 107618 / JCM 11309 / KCTC 3954 / HTE831): purH (Q8CXK7)
- Oenococcus oeni (strain ATCC BAA-331 / PSU-1): purH (Q04EU6)
- Paraburkholderia phymatum (strain DSM 17167 / CIP 108236 / LMG 21445 / STM815) (Burkholderia phymatum): purH (B2JGU1)
- Paraburkholderia phytofirmans (strain DSM 17436 / LMG 22146 / PsJN) (Burkholderia phytofirmans): purH (B2SYJ7)
- Paraburkholderia xenovorans (strain LB400): purH (Q13UC4)
- Paracoccus denitrificans (strain Pd 1222): purH (A1B5K8)
- Parasynechococcus marenigrum (strain WH8102): purH (Q7TTX6)
- Parvibaculum lavamentivorans (strain DS-1 / DSM 13023 / NCIMB 13966): purH (A7HSQ6)
- Pasteurella multocida (strain Pm70): purH (P57828)
- Pectobacterium atrosepticum (strain SCRI 1043 / ATCC BAA-672) (Erwinia carotovora subsp. atroseptica): purH (Q6DAL2)
- Pectobacterium carotovorum subsp. carotovorum (strain PC1): purH (C6DHT5)
- Pediococcus pentosaceus (strain ATCC 25745 / CCUG 21536 / LMG 10740 / 183-1w): purH (Q03E83)
- Pelobacter propionicus (strain DSM 2379 / NBRC 103807 / OttBd1): purH (A1AS76)
- Pelodictyon phaeoclathratiforme (strain DSM 5477 / BU-1): purH (B4SDT6)
- Persephonella marina (strain DSM 14350 / EX-H1): purH (C0QRH2)
- Petrotoga mobilis (strain DSM 10674 / SJ95): purH (A9BIX9)
- Photorhabdus laumondii subsp. laumondii (strain DSM 15139 / CIP 105565 / TT01) (Photorhabdus luminescens subsp. laumondii): purH (Q7N954)
- Polynucleobacter asymbioticus (strain DSM 18221 / CIP 109841 / QLW-P1DMWA-1) (Polynucleobacter necessarius subsp. asymbioticus): purH (A4T025)
- Polynucleobacter necessarius subsp. necessarius (strain STIR1): purH (B1XS23)
- Pongo abelii (Sumatran orangutan) (Pongo pygmaeus abelii): ATIC (Q5R5C2)
- Prochlorococcus marinus (strain AS9601): purH (A2BP65)
- Prochlorococcus marinus (strain MIT 9211): purH (A9BDN8)
- Prochlorococcus marinus (strain MIT 9215): purH (A8G2S6)
- Prochlorococcus marinus (strain MIT 9301): purH (A3PAY7)
- Prochlorococcus marinus (strain MIT 9303): purH (A2CCK6)
- Prochlorococcus marinus (strain MIT 9312): purH (Q31CR6)
- Prochlorococcus marinus (strain MIT 9313): purH (Q7TUM7)
- Prochlorococcus marinus (strain MIT 9515): purH (A2BUP7)
- Prochlorococcus marinus (strain NATL1A): purH (A2C098)
- Prochlorococcus marinus (strain NATL2A): purH (Q46HA8)
- Prochlorococcus marinus (strain SARG / CCMP1375 / SS120): purH (Q7VDS0)
- Prochlorococcus marinus subsp. pastoris (strain CCMP1986 / NIES-2087 / MED4): purH (Q7TUG1)
- Prosthecochloris aestuarii (strain DSM 271 / SK 413): purH (B4S3H9)
- Proteus mirabilis (strain HI4320): purH (B4EYT2)
- Pseudoalteromonas translucida (strain TAC 125): purH (Q3IIC3)
- Pseudomonas aeruginosa (strain ATCC 15692 / DSM 22644 / CIP 104116 / JCM 14847 / LMG 12228 / 1C / PRS 101 / PAO1): purH (Q9HUV9)
- Pseudomonas aeruginosa (strain LESB58): purH (B7V1R6)
- Pseudomonas aeruginosa (strain UCBPP-PA14): purH (Q02FG6)
- Pseudomonas entomophila (strain DSM 28517 / CCUG 61470 / CECT 7985 / L48): purH (Q1I4C1)
- Pseudomonas fluorescens (strain ATCC BAA-477 / NRRL B-23932 / Pf-5): purH (Q4KIX5)
- Pseudomonas fluorescens (strain SBW25): purH (C3K6E0)
- Pseudomonas paraeruginosa (strain DSM 24068 / PA7) (Pseudomonas aeruginosa (strain PA7)): purH (A6VCW0)
- Pseudomonas putida (strain ATCC 47054 / DSM 6125 / CFBP 8728 / NCIMB 11950 / KT2440): purH (Q88DK3)
- Pseudomonas putida (strain ATCC 700007 / DSM 6899 / JCM 31910 / BCRC 17059 / LMG 24140 / F1): purH (A5W9K7)
- Pseudomonas putida (strain GB-1): purH (B0KJZ6)
- Pseudomonas putida (strain W619): purH (B1J5T3)
- Pseudomonas syringae pv. tomato (strain ATCC BAA-871 / DC3000): purH (Q87VR9)
- Psychrobacter arcticus (strain DSM 17307 / VKM B-2377 / 273-4): purH (Q4FRN8)
- Psychrobacter cryohalolentis (strain ATCC BAA-1226 / DSM 17306 / VKM B-2378 / K5): purH (Q1QA75)
- Psychrobacter sp. (strain PRwf-1): purH (A5WFX4)
- Psychromonas ingrahamii (strain DSM 17664 / CCUG 51855 / 37): purH (A1SZJ2)
- Ralstonia nicotianae (strain ATCC BAA-1114 / GMI1000) (Ralstonia solanacearum): purH (Q8Y232)
- Ralstonia pickettii (strain 12J): purH (B2UFL5)
- Rattus norvegicus (Rat): Atic (O35567)
- Rhizobium etli (strain ATCC 51251 / DSM 11541 / JCM 21823 / NBRC 15573 / CFN 42): purH (Q2K2T6)
- Rhizobium etli (strain CIAT 652): purH (B3PS36)
- Rhizobium johnstonii (strain DSM 114642 / LMG 32736 / 3841) (Rhizobium leguminosarum bv. viciae): purH (Q1MA35)
- Rhizobium leguminosarum bv. trifolii (strain WSM2304): purH (B5ZV31)
- Rhizobium meliloti (strain 1021) (Ensifer meliloti) (Sinorhizobium meliloti): purH (Q92KX6)
- Rhizobium rhizogenes (strain K84 / ATCC BAA-868) (Agrobacterium radiobacter): purH (B9JEU9)
- Rhodopirellula baltica (strain DSM 10527 / NCIMB 13988 / SH1): purH (Q7UKJ8)
- Rhodospirillum rubrum (strain ATCC 11170 / ATH 1.1.1 / DSM 467 / LMG 4362 / NCIMB 8255 / S1): purH (Q2RN46)
- Rippkaea orientalis (strain PCC 8801 / RF-1) (Cyanothece sp. (strain PCC 8801)): purH (B7K3N8)
- Roseobacter denitrificans (strain ATCC 33942 / OCh 114) (Erythrobacter sp. (strain OCh 114)) (Roseobacter denitrificans): purH (Q16CE0)
- Ruegeria pomeroyi (strain ATCC 700808 / DSM 15171 / DSS-3) (Silicibacter pomeroyi): purH (Q5LN38)
- Ruegeria sp. (strain TM1040) (Silicibacter sp.): purH (Q1GKJ2)
- Ruminiclostridium cellulolyticum (strain ATCC 35319 / DSM 5812 / JCM 6584 / H10) (Clostridium cellulolyticum): purH (B8I490)
- Saccharomyces cerevisiae (strain ATCC 204508 / S288c) (Baker's yeast): ADE16 (P54113), ADE17 (P38009)
- Salmonella agona (strain SL483): purH (B5F1I9)
- Salmonella arizonae (strain ATCC BAA-731 / CDC346-86 / RSK2980): purH (A9MHC3)
- Salmonella dublin (strain CT_02021853): purH (B5FQM1)
- Salmonella enteritidis PT4 (strain P125109): purH (B5QYG1)
- Salmonella gallinarum (strain 287/91 / NCTC 13346): purH (B5RFH8)
- Salmonella heidelberg (strain SL476): purH (B4TDF3)
- Salmonella newport (strain SL254): purH (B4T108)
- Salmonella paratyphi A (strain AKU_12601): purH (B5BJS5)
- Salmonella paratyphi A (strain ATCC 9150 / SARB42): purH (Q5PKA9)
- Salmonella paratyphi B (strain ATCC BAA-1250 / SPB7): purH (A9N0L8)
- Salmonella paratyphi C (strain RKS4594): purH (C0Q2T8)
- Salmonella schwarzengrund (strain CVM19633): purH (B4TQL6)
- Salmonella typhi: purH (Q8Z335)
- Salmonella typhimurium (strain LT2 / SGSC1412 / ATCC 700720): purH (P26978)
- Schizosaccharomyces pombe (strain 972 / ATCC 24843) (Fission yeast): ade10 (O74928)
- Serratia proteamaculans (strain 568): purH (A8G8G3)
- Shewanella amazonensis (strain ATCC BAA-1098 / SB2B): purH (A1S2J9)
- Shewanella denitrificans (strain OS217 / ATCC BAA-1090 / DSM 15013): purH (Q12IP4)
- Shewanella frigidimarina (strain NCIMB 400): purH (Q088G0)
- Shewanella halifaxensis (strain HAW-EB4): purH (B0TR91)
- Shewanella loihica (strain ATCC BAA-1088 / PV-4): purH (A3QII0)
- Shewanella oneidensis (strain ATCC 700550 / JCM 31522 / CIP 106686 / LMG 19005 / NCIMB 14063 / MR-1): purH (Q8EJM1)
- Shewanella pealeana (strain ATCC 700345 / ANG-SQ1): purH (A8GZM3)
- Shewanella piezotolerans (strain WP3 / JCM 13877): purH (B8CTW4)
- Shewanella sediminis (strain HAW-EB3): purH (A8FQD4)
- Shewanella woodyi (strain ATCC 51908 / MS32): purH (B1KNA0)
- Shigella boydii serotype 18 (strain CDC 3083-94 / BS512): purH (B2TWJ3)
- Shigella boydii serotype 4 (strain Sb227): purH (Q31TZ1)
- Shigella dysenteriae serotype 1 (strain Sd197): purH (Q32AH9)
- Shigella flexneri: purH (Q83IR9)
- Shigella flexneri serotype 5b (strain 8401): purH (Q0SXZ4)
- Shigella sonnei (strain Ss046): purH (Q3YUX8)
- Shouchella clausii (strain KSM-K16) (Alkalihalobacillus clausii): purH (Q5WJ82)
- Sinorhizobium fredii (strain NBRC 101917 / NGR234): purH (C3MAR5)
- Sinorhizobium medicae (strain WSM419) (Ensifer medicae): purH (A6UED3)
- Sodalis glossinidius (strain morsitans): purH (Q2NWQ7)
- Sorangium cellulosum (strain So ce56) (Polyangium cellulosum (strain So ce56)): purH (A9GIT1)
- Staphylococcus aureus (strain COL): purH (Q5HH11)
- Staphylococcus aureus (strain JH1): purH (A6U0P1)
- Staphylococcus aureus (strain JH9): purH (A5IRW0)
- Staphylococcus aureus (strain MRSA252): purH (Q6GI11)
- Staphylococcus aureus (strain MSSA476): purH (Q6GAE0)
- Staphylococcus aureus (strain MW2): purH (Q8NX88)
- Staphylococcus aureus (strain Mu50 / ATCC 700699): purH (P67543)
- Staphylococcus aureus (strain N315): purH (P67544)
- Staphylococcus aureus (strain NCTC 8325 / PS 47): purH (Q2FZI6)
- Staphylococcus aureus (strain Newman): purH (A6QFT1)
- Staphylococcus aureus (strain USA300): purH (Q2FI05)
- Staphylococcus aureus (strain bovine RF122 / ET3-1): purH (Q2YX50)
- Staphylococcus carnosus (strain TM300): purH (B9DQ42)
- Staphylococcus epidermidis (strain ATCC 12228 / FDA PCI 1200): purH (Q8CT27)
- Staphylococcus epidermidis (strain ATCC 35984 / DSM 28319 / BCRC 17069 / CCUG 31568 / BM 3577 / RP62A): purH (Q5HQ97)
- Staphylococcus haemolyticus (strain JCSC1435): purH (Q4L582)
- Staphylococcus saprophyticus subsp. saprophyticus (strain ATCC 15305 / DSM 20229 / NCIMB 8711 / NCTC 7292 / S-41): purH (Q49WJ7)
- Stenotrophomonas maltophilia (strain K279a): purH (B2FJP9)
- Stenotrophomonas maltophilia (strain R551-3): purH (B4SL92)
- Streptococcus agalactiae serotype III (strain NEM316): purH (P67545)
- Streptococcus agalactiae serotype Ia (strain ATCC 27591 / A909 / CDC SS700): purH (Q3K3Z7)
- Streptococcus agalactiae serotype V (strain ATCC BAA-611 / 2603 V/R): purH (P67546)
- Streptococcus equi subsp. equi (strain 4047): purH (C0MB61)
- Streptococcus equi subsp. zooepidemicus (strain H70): purH (C0MC89)
- Streptococcus gordonii (strain Challis / ATCC 35105 / BCRC 15272 / CH1 / DL1 / V288): purH (A8AUA2)
- Streptococcus mutans serotype c (strain ATCC 700610 / UA159): purH (Q8DWK8)
- Streptococcus pneumoniae (strain 70585): purH (C1C9V4)
- Streptococcus pneumoniae (strain ATCC 700669 / Spain 23F-1): purH (B8ZJN3)
- Streptococcus pneumoniae (strain ATCC BAA-255 / R6): purH (Q8DRM1)
- Streptococcus pneumoniae (strain Hungary19A-6): purH (B1I7V8)
- Streptococcus pneumoniae (strain JJA): purH (C1CBM7)
- Streptococcus pneumoniae (strain P1031): purH (C1CHW2)
- Streptococcus pneumoniae (strain Taiwan19F-14): purH (C1CNS9)
- Streptococcus pneumoniae serotype 19F (strain G54): purH (B5E5J9)
- Streptococcus pneumoniae serotype 2 (strain D39 / NCTC 7466): purH (Q04N19)
- Streptococcus pneumoniae serotype 4 (strain ATCC BAA-334 / TIGR4): purH (Q97T99)
- Streptococcus pyogenes serotype M12 (strain MGAS2096): purH (Q1JE78)
- Streptococcus pyogenes serotype M12 (strain MGAS9429): purH (Q1JP34)
- Streptococcus pyogenes serotype M18 (strain MGAS8232): purH (Q8P310)
- Streptococcus pyogenes serotype M2 (strain MGAS10270): purH (Q1JJ80)
- Streptococcus pyogenes serotype M28 (strain MGAS6180): purH (Q48VY9)
- Streptococcus pyogenes serotype M3 (strain ATCC BAA-595 / MGAS315): purH (P0DD60)
- Streptococcus pyogenes serotype M3 (strain SSI-1): purH (P0DD61)
- Streptococcus pyogenes serotype M4 (strain MGAS10750): purH (Q1J934)
- Streptococcus pyogenes serotype M49 (strain NZ131): purH (B5XJ20)
- Streptococcus pyogenes serotype M6 (strain ATCC BAA-946 / MGAS10394): purH (Q5XEF2)
- Streptococcus suis: purH (Q9F1T4)
- Streptococcus suis (strain 05ZYH33): purH (A4VSB5)
- Streptococcus suis (strain 98HAH33): purH (A4VYK5)
- Streptococcus thermophilus (strain ATCC BAA-491 / LMD-9): purH (Q03MZ6)
- Streptococcus uberis (strain ATCC BAA-854 / 0140J): purH (B9DSR6)
- Streptomyces coelicolor (strain ATCC BAA-471 / A3(2) / M145): purH (Q9KY50)
- Stutzerimonas stutzeri (strain A1501) (Pseudomonas stutzeri): purH (A4VPK9)
- Symbiobacterium thermophilum (strain DSM 24528 / JCM 14929 / IAM 14863 / T): purH (Q67KG3)
- Synechococcus elongatus (strain ATCC 33912 / PCC 7942 / FACHB-805) (Anacystis nidulans R2): purH (Q31R91)
- Synechococcus sp. (strain CC9311): purH (Q0IDE8)
- Synechococcus sp. (strain CC9605): purH (Q3AN13)
- Synechococcus sp. (strain CC9902): purH (Q3B083)
- Synechococcus sp. (strain WH7803): purH (A5GIF4)
- Synechocystis sp. (strain ATCC 27184 / PCC 6803 / Kazusa): purH (P74741)
- Syntrophomonas wolfei subsp. wolfei (strain DSM 2245B / Goettingen): purH (Q0AW31)
- Syntrophotalea carbinolica (strain DSM 2380 / NBRC 103641 / GraBd1) (Pelobacter carbinolicus): purH (Q3A2D6)
- Thermoanaerobacter pseudethanolicus (strain ATCC 33223 / 39E) (Clostridium thermohydrosulfuricum): purH (B0KBQ1)
- Thermoanaerobacter sp. (strain X514): purH (B0K3Q8)
- Thermococcus kodakarensis (strain ATCC BAA-918 / JCM 12380 / KOD1) (Pyrococcus kodakaraensis (strain KOD1)): purO (Q5JD29)
- Thermodesulfovibrio yellowstonii (strain ATCC 51303 / DSM 11347 / YP87): purH (B5YLE5)
- Thermosynechococcus vestitus (strain NIES-2133 / IAM M-273 / BP-1): purH (Q8DIN5)
- Thermotoga maritima (strain ATCC 43589 / DSM 3109 / JCM 10099 / NBRC 100826 / MSB8): purH (Q9X0X6)
- Tolumonas auensis (strain DSM 9187 / NBRC 110442 / TA 4): purH (C4LA41)
- Trichlorobacter lovleyi (strain ATCC BAA-1151 / DSM 17278 / SZ) (Geobacter lovleyi): purH (B3E7F6)
- Trichodesmium erythraeum (strain IMS101): purH (Q116T4)
- Trichormus variabilis (strain ATCC 29413 / PCC 7937) (Anabaena variabilis): purH (Q3M6G3)
- Variovorax paradoxus (strain S110): purH (C5CL84)
- Vibrio atlanticus (strain LGP32) (Vibrio splendidus (strain Mel32)): purH (B7VM57)
- Vibrio campbellii (strain ATCC BAA-1116): purH (A7MXG0)
- Vibrio cholerae serotype O1 (strain ATCC 39315 / El Tor Inaba N16961): purH (Q9KV80)
- Vibrio cholerae serotype O1 (strain ATCC 39541 / Classical Ogawa 395 / O395): purH (A5F3U8)
- Vibrio cholerae serotype O1 (strain M66-2): purH (C3LQN2)
- Vibrio parahaemolyticus serotype O3:K6 (strain RIMD 2210633): purH (Q87KT0)
- Vibrio vulnificus (strain CMCP6): purH (Q8DD06)
- Vibrio vulnificus (strain YJ016): purH (Q7MGT5)
- Wigglesworthia glossinidia brevipalpis: purH (Q8D244)
- Xanthomonas campestris pv. campestris (strain 8004): purH (Q4UZD2)
- Xanthomonas campestris pv. campestris (strain ATCC 33913 / DSM 3586 / NCPPB 528 / LMG 568 / P 25): purH (Q8PD47)
- Xanthomonas campestris pv. campestris (strain B100): purH (B0RN27)
- Xanthomonas citri pv. citri (strain 306): purH (Q8PQ19)
- Xanthomonas euvesicatoria pv. vesicatoria (strain 85-10) (Xanthomonas campestris pv. vesicatoria): purH (Q3BY85)
- Xanthomonas oryzae pv. oryzae (strain KACC10331 / KXO85): purH (Q5H5H7)
- Xanthomonas oryzae pv. oryzae (strain MAFF 311018): purH (Q2P866)
- Xanthomonas oryzae pv. oryzae (strain PXO99A): purH (B2SRB2)
- Xylella fastidiosa (strain 9a5c): purH (Q9PC10)
- Xylella fastidiosa (strain M12): purH (B0U7A0)
- Xylella fastidiosa (strain M23): purH (B2I4L7)
- Xylella fastidiosa (strain Temecula1 / ATCC 700964): purH (Q87D58)
- Yersinia enterocolitica serotype O:8 / biotype 1B (strain NCTC 13174 / 8081): purH (A1JIJ7)
- Yersinia pestis: purH (Q8ZAR3)
- Yersinia pestis (strain Pestoides F): purH (A4TS14)
- Yersinia pestis bv. Antiqua (strain Angola): purH (A9R8E1)
- Yersinia pestis bv. Antiqua (strain Antiqua): purH (Q1C1V9)
- Yersinia pestis bv. Antiqua (strain Nepal516): purH (Q1CN60)
- Yersinia pseudotuberculosis serotype I (strain IP32953): purH (Q66FN5)
- Yersinia pseudotuberculosis serotype IB (strain PB1/+): purH (B2K130)
- Yersinia pseudotuberculosis serotype O:1b (strain IP 31758): purH (A7FNG6)
- Yersinia pseudotuberculosis serotype O:3 (strain YPIII): purH (B1JJL6)
